POU3F3: pathway-derived functional interactions
Reactome functional interaction network. Organism: Homo sapiens.

- POU3F3 is acted on by [expression control] CTBP2, SUZ12, TCF12.